EC 2.7.12.1: dual-specificity kinase (BRENDA) (part 1 of 5)

MacKintosh, C.; MacKintosh, R.W. Inhibitors of protein kinases and phosphatases (1994), Trends Biochem. Sci., 19, 444-448.
Organisms: eukaryota
Natural substrates and products: ATP + a protein -> ADP + a phosphoprotein
Cofactors: ATP
Metals and ions: Mg2+
Inhibitors (-): genistein (protein tyrosine kinase inhibitor); N6-Dimethylaminopurine (unspecific inhibitor of protein kinases); staurosporine (unspecific inhibitor of protein kinases)

Adams, M.D.; Celniker, S.E.; Holt, R.A.; Evans, C.A.; Gocayne, J.D.; et al. The genome sequence of Drosophila melanogaster (2000), Science, 287, 2185-2195.
Organisms: Drosophila melanogaster
Protein: Doa (P49762)
Names used: protein kinase Doa

Nuckolls, G.H.; Osherov, N.; Loomis, W.F.; Spudich, J.A. The Dictyostelium dual-specificity kinase splA is essential for spore differentiation (1996), Development, 122, 3295-3305.
Organisms: Dictyostelium discoideum
Protein: splA (P18160)
Natural substrates and products: regulates the differentiation of spore cells
Substrates and products: ATP + protein tyrosine -> ADP + protein tyrosine phosphate (autophosphorylated on Ser and Thr residues)
Post-translational modification: phosphoprotein (autophosphorylated on serine and threonine residues)
Names used: non-receptor tyrosine kinase spore lysis A

Tan, J.L.; Spudich, J.A. Developmentally regulated protein-tyrosine kinase genes in Dictyostelium discoideum (1990), Mol. Cell. Biol., 10, 3578-3583.
Organisms: Dictyostelium discoideum
Protein: splA (P18160)
Natural substrates and products: a role for tyrosine phosphorylation in controlling Dictyostelium development
Names used: non-receptor tyrosine kinase spore lysis A

Wood, V.; Gwilliam, R.; Rajandream, M.A.; Lyne, M.; Lyne, R.; et al. The genome sequence of Schizosaccharomyces pombe (2002), Nature, 415, 871-880.
Organisms: Schizosaccharomyces pombe
Protein: lkh1 (Q10156)
Names used: protein kinase lkh1

Sanchez, Y.; Bachant, J.; Wang, H.; Hu, F.; Liu, D.; Tetzlaff, M.; Elledge, S.J. Control of the DNA damage checkpoint by chk1 and rad53 protein kinases through distinct mechanisms (1999), Science, 286, 1166-1171.
Organisms: Saccharomyces cerevisiae
Protein: RAD53 (P22216)
Natural substrates and products: Rad53 exerts its role in checkpoint control through regulation of the Polo kinase Cdc5
Names used: protein kinase SPK1; Rad53 protein kinase

Pellicioli, A.; Lucca, C.; Liberi, G.; et al. Activation of Rad53 kinase in response to DNA damage and its effect in modulating phosphorylation of the lagging strand DNA polymerase (1999), EMBO J., 18, 6561-6572.
Organisms: Saccharomyces cerevisiae
Protein: RAD53 (P22216)
Natural substrates and products: required for the execution of checkpoint arrest at multiple stages of the cell cycle. Rad53 modulates the lagging strand replication apparatus by controlling phosphorylation of the DNA polymerase alpha-primase complex in response to intra-S DNA damage
Substrates and products: ATP + protein -> ADP + phosphoprotein (Rad53 autophosphorylation activity depends on trans phosphorylation mediated by Mec1 and does not require physical association with other proteins)
Activators (+): activation of Rad53 in response to DNA damage in G(1) requires the Rad9, Mec3, Ddc1, Rad17 and Rad24 checkpoint factors, while this dependence is greatly reduced in S phase cells. Furthermore, during recovery from checkpoint activation, Rad53 activity decreases through a process that does not require protein synthesis
Names used: protein kinase SPK1; Rad53 protein kinase

Liao, H.; Byeon, I.J.; Tsai, M.D. Structure and function of a new phosphopeptide-binding domain containing the FHA2 of Rad53 (1999), J. Mol. Biol., 294, 1041-1049.
Organisms: Saccharomyces cerevisiae
Protein: RAD53 (P22216)
Names used: protein kinase SPK1; Rad53 protein kinase

Purnelle, B.; Coster, F.; Goffeau, A. The sequence of 55 kb on the left arm of yeast chromosome XVI identifies a small nuclear RNA, a new putative protein kinase and two new putative regulators (1996), Yeast, 12, 1483-1492.
Organisms: Saccharomyces cerevisiae
Protein: RAD53 (P22216)
Names used: protein kinase SPK1

Allen, J.B.; Zhou, Z.; Siede, W.; Friedberg, E.C.; Elledge, S.J. The SAD1/RAD53 protein kinase controls multiple checkpoints and DNA damage-induced transcription in yeast (1994), Genes Dev., 8, 2401-2415.
Organisms: Saccharomyces cerevisiae
Protein: RAD53 (P22216)
Natural substrates and products: the SAD1/RAD53 protein kinase controls multiple checkpoints and DNA damage-induced transcription in yeast
Names used: protein kinase SPK1

Stern, D.F.; Zheng, P.; Beidler, D.R.; Zerillo, C. Spk1, a new kinase from Saccharomyces cerevisiae, phosphorylates proteins on serine, threonine, and tyrosine (1991), Mol. Cell. Biol., 11, 987-1001.
Organisms: Saccharomyces cerevisiae
Protein: RAD53 (P22216)
Substrates and products: ATP + protein -> ADP + phosphoprotein (the enzyme phosphorylates proteins on serine, threonine, and tyrosine)
Names used: protein kinase SPK1

Mayer, K.; Schuller, C.; Wambutt, R.; Murphy, G.; et al. Sequence and analysis of chromosome 4 of the plant Arabidopsis thaliana (1999), Nature, 402, 769-777.
Organisms: Arabidopsis thaliana
Protein: AFC2 (P51567), AFC3 (P51568)
Names used: protein kinase AFC2; protein kinase AFC3

Bussey, H.; Storms, R.K.; Ahmed, A.; Albermann, K.; et al. The nucleotide sequence of Saccharomyces cerevisiae chromosome XVI (1997), Nature, 387, 103-105.
Organisms: Saccharomyces cerevisiae
Protein: RAD53 (P22216)
Names used: protein kinase SPK1

Salanoubat, M.; Lemcke, K.; Rieger, M.; Ansorge, W.; Unseld, M.; et al. Sequence and analysis of chromosome 3 of the plant Arabidopsis thaliana (2000), Nature, 408, 820-822.
Organisms: Arabidopsis thaliana
Protein: AFC1 (P51566)
Names used: protein kinase AFC1

Kim, K.H.; Cho, Y.M.; Kang, W.H.; Kim, J.H.; Byun, K.H.; Park, Y.D.; Bae, K.S.; Park, H.M. Negative regulation of filamentous growth and flocculation by Lkh1, a fission yeast LAMMER kinase homolog (2001), Biochem. Biophys. Res. Commun., 289, 1237-1242.
Organisms: Saccharomyces cerevisiae, Schizosaccharomyces pombe
Protein: KNS1 (P32350) [Saccharomyces cerevisiae]; lkh1 (Q10156) [Schizosaccharomyces pombe]
Natural substrates and products: negative regulation of filamentous growth and flocculation [Saccharomyces cerevisiae]
Names used: protein kinase KNS1 [Saccharomyces cerevisiae]; protein kinase lkh1 [Schizosaccharomyces pombe]

Purnelle, B.; Goffeau, A. The sequence of 32b on the left arm of yeast chromosome XII reveals six known genes, a new member of the seripauperins family and a new ABS transporter homologous to the human multidrug resistance protein (1997), Yeast, 13, 183-188.
Organisms: Saccharomyces cerevisiae
Protein: KNS1 (P32350)

Lee, K.; Du, C.; Horn, M.; Rabinow, L. Activity and autophosphorylation of LAMMER protein kinases (1996), J. Biol. Chem., 271, 27299-27303.
Organisms: Drosophila melanogaster, Homo sapiens, Saccharomyces cerevisiae
Protein: Doa (P49762) [Drosophila melanogaster]; CLK2 (P49760) [Homo sapiens]; KNS1 (P32350) [Saccharomyces cerevisiae]
Substrates and products: ATP + protein -> ADP + phosphoprotein (autophosphorylation) [Drosophila melanogaster]; ATP + protein -> ADP + phosphoprotein (autophosphorylates on Ser/Thr and Tyr residues) [Homo sapiens, Drosophila melanogaster]; autophosphorylation [Saccharomyces cerevisiae]
Post-translational modification: phosphoprotein (autophosphorylation) [Drosophila melanogaster]
Names used: protein kinase CLK2 [Homo sapiens]; protein kinase Doa [Drosophila melanogaster]

Padmanabha, R.; Gehrung, S.; Snyder, M. The KNS1 gene of Saccharomyces cerevisiae encodes a nonessential protein kinase homologue that is distantly related to members of the CDC28/cdc2 gene family (1991), Mol. Gen. Genet., 229, 1-9.
Organisms: Saccharomyces cerevisiae
Protein: KNS1 (P32350)
Natural substrates and products: the enzyme is not essential for cell growth and a variety of other cellular processes in yeast

Nayler, O.; Stamm, S.; Ullrich, A. Characterization and comparison of four serine- and arginine-rich (SR) protein kinases (1997), Biochem. J., 326, 693-700.
Organisms: Mus musculus
Protein: Clk2 (O35491), Clk3 (O35492), Clk4 (O35493)
Natural substrates and products: ATP + SR protein -> ADP + ? (enzyme may be constituent of a network of regulatory mechanisms that enable SR proteins to control RNA splicing)
Substrates and products: ATP + protein -> ADP + phosphoprotein (autophosphorylation); ATP + SR protein -> ADP + hyperphosphorylated SR protein (i.e. serine-rich and arginine-rich proteins)
Post-translational modification: phosphoprotein (autophosphorylation)
Names used: protein kinase CLK2; protein kinase CLK3; protein kinase CLK4

Xia, J.; Yang, X.; Ruan, Q.; Pan, Q.; Liu, C.; Xie, W.; Deng, H. Molecular cloning and characterization of novel protein kinase gene DYRK3 (1998), Zhonghua Yi Xue Yi Chuan Xue Za Zhi, 15, 327-332.
Organisms: Homo sapiens
Protein: DYRK3 (O43781)
Source tissue: muscle; testis
Names used: dual-specificity tyrosine-phosphorylation regulated kinase 3; protein kinase gene DYRK3

Becker, W.; Weber, Y.; Wetzel, K.; Eirmbter, K.; Tejedor, F.J.; Joost, H.G. Sequence characteristics, subcellular localization, and substrate specificity of DYRK-related kinases, a novel family of dual specificity protein kinases (1998), J. Biol. Chem., 273, 25893-25902.
Organisms: Homo sapiens, Rattus norvegicus
Protein: DYRK3 (O43781), DYRK2 (Q92630) [Homo sapiens]; Dyrk1a (Q63470) [Rattus norvegicus]
Substrates and products: ATP + protein -> ADP + phosphoprotein (autophosphorylation) [Rattus norvegicus, Homo sapiens]; ATP + protein -> ADP + phosphoprotein (when expressed in E. coli the enzyme catalyzes autophosphorylation on Tyr residues) [Rattus norvegicus, Homo sapiens]
Localisation: nuclear localization of DYRK1A is mediated by its nuclear targeting signal, amino acids 105-139, but ist characteristic subnuclear distribution depends on additional N-terminal elements, amino acids 1-104 [Homo sapiens]
Source tissue: testis [Homo sapiens]; testis (predominately expressed in testis) [Homo sapiens]
Post-translational modification: phosphoprotein (autophosphorylation) [Rattus norvegicus, Homo sapiens]
Cloning: fusion protein of DYRK1A accumulates in the nucleus of transfected COS-7 and HEK293 cells, expression in Escherichia coli [Rattus norvegicus]
Names used: dual-specificity tyrosine-phosphorylation regulated kinase 1A [Rattus norvegicus]; dual-specificity tyrosine-phosphorylation regulated kinase 2 [Homo sapiens]; dual-specificity tyrosine-phosphorylation regulated kinase 3 [Homo sapiens]; DYRK1A [Rattus norvegicus]

Moriya, H.; Shimizu-Yoshida, Y.; Omori, A.; Iwashita, S.; Katoh, M.; Sakai, A. Yak1p, a DYRK family kinase, translocates to the nucleus and phosphorylates yeast Pop2p in response to a glucose signal (2001), Genes Dev., 15, 1217-1228.
Organisms: Saccharomyces cerevisiae
Protein: YAK1 (P14680)
Natural substrates and products: ATP + SR protein -> ADP + ? (Yak1p and Pop2p are part of a novel glucose-sensing system in yeast that is involved in growth control in response to glucose availability)
Substrates and products: ATP + Pop2p -> ADP + phosphorylated Pop2p
Names used: protein kinase YAK1

Kassis, S.; Melhuish, T.; Annan, R.S.; Chen, S.L.; Lee, J.C.; Livi, G.P.; Creasy, C.L. Saccharomyces cerevisiae Yak1p protein kinase autophosphorylates on tyrosine residues and phosphorylates myelin basic protein on a C-terminal serine residue (2000), Biochem. J., 348, 263-272.
Organisms: Saccharomyces cerevisiae
Protein: YAK1 (P14680)
Natural substrates and products: ATP + SR protein -> ADP + ? (functions as a negative regulator of the cell cycle in Saccharomyces cerevisiae, acting downstream of the cAMP-dependent protein kinase)
Substrates and products: ATP + myelin basic protein -> ADP + phosphorylated myelin basic protein (phosphorylation on a C-terminal Ser residue); ATP + protein -> ADP + phosphoprotein (autophosphorylation); ATP + protein -> ADP + phosphoprotein (autophosphorylation on Tyr residues)
Post-translational modification: phosphoprotein (autophosphorylation)
Names used: protein kinase YAK1; Yak1p protein kinase

Katsoulou, C.; Tzermia, M.; Tavernarakis, N.; Alexandraki, D. Sequence analysis of a 40.7 kb segment from the left arm of yeast chromosome X reveals 14 known genes and 13 new open reading frames including homologues of genes clustered on the right arm of chromosome XI (1996), Yeast, 12, 787-797.
Organisms: Saccharomyces cerevisiae
Protein: YAK1 (P14680)
Names used: protein kinase YAK1

Garrett, S.; Broach, J. Loss of Ras activity in Saccharomyces cerevisiae is suppressed by disruptions of a new kinase gene, YAKI, whose product may act downstream of the cAMP-dependent protein kinase (1989), Genes Dev., 3, 1336-1348.
Organisms: Saccharomyces cerevisiae
Protein: YAK1 (P14680)
Natural substrates and products: ATP + SR protein -> ADP + ? (Yak1 acts downstream from, or on a parallel pathway to, the kinase step in the Ras/cAMP pathway)
Names used: protein kinase YAK1

Colwill, K.; Pawson, T.; Andrews, B.; Prasad, J.; Manley, J.L.; Bell, J.C.; Duncan, P.I. The Clk/Sty protein kinase phosphorylates SR splicing factors and regulates their intranuclear distribution (1996), EMBO J., 15, 265-275.
Organisms: Mus musculus
Protein: Clk1 (P22518)
Natural substrates and products: ATP + SR protein -> ADP + ? (the enzyme phosphorylates SR splicing factors and regulates their intranuclear distribution)
Substrates and products: ATP + Ser/Arg-rich splicing factors -> ADP + phosphorylated Ser/Arg-rich splicing factor
Names used: Clk/Sty protein kinase; protein kinase CLK1

Duncan, P.I.; Howell, B.W.; Marius, R.M.; Drmanic, S.; Douville, E.M.; Bell, J.C. Alternative splicing of STY, a nuclear dual specificity kinase (1995), J. Biol. Chem., 270, 21524-21531.
Organisms: Mus musculus
Protein: Clk1 (P22518)
Names used: protein kinase CLK1

Hanes, J.; von der Kammer, H.; Klaudiny, J.; Scheit, K.H. Characterization by cDNA cloning of two new human protein kinases. Evidence by sequence comparison of a new family of mammalian protein kinases (1994), J. Mol. Biol., 244, 665-672.
Organisms: Homo sapiens, Mus musculus
Protein: CLK1 (P49759), CLK2 (P49760), CLK3 (P49761) [Homo sapiens]; Clk1 (P22518) [Mus musculus]
Names used: protein kinase CLK1 [Mus musculus, Homo sapiens]; protein kinase CLK2 [Homo sapiens]; protein kinase CLK3 [Homo sapiens]

Howell, B.W.; Afar, D.E.; Lew, J.; Douville, E.M.; Icely, P.L.; Gray, D.A.; Bell, J.C. STY, a tyrosine-phosphorylating enzyme with sequence homology to serine/threonine kinases (1991), Mol. Cell. Biol., 11, 568-572.
Organisms: Mus musculus
Protein: Clk1 (P22518)
Localisation: STY protein contains a putative nuclear localization signal
Source tissue: embryonic carcinoma cell line
Names used: protein kinase CLK1; STY protein

Ben-David, Y.; Letwin, K.; Tannock, L.; Bernstein, A.; Pawson, T. A mammalian protein kinase with potential for serine/threonine and tyrosine phosphorylation is related to cell cycle regulators (1991), EMBO J., 10, 317-325.
Organisms: Mus musculus
Protein: Clk1 (P22518)
Natural substrates and products: ATP + SR protein -> ADP + ? (enzyme may be involved in cell cycle control)
Source tissue: erythroleukemia cell
Names used: protein kinase CLK1

Tejedor, F.; Zhu, X.R.; Kaltenbach, E.; Ackermann, A.; Baumann, A.; Canal, I.; Heisenberg, M.; Fischbach, K.F.; Pongs, O. Minibrain: a new protein kinase family involved in postembryonic neurogenesis in Drosophila (1995), Neuron, 14, 287-301.
Organisms: Drosophila melanogaster
Protein: mnb (P49657)
Natural substrates and products: ATP + SR protein -> ADP + ? (the enzyme is required in distinct neuroblast proliferation centers during postembryonic neurogenesis)
Source tissue: neuroblast
Names used: serine/threonine protein kinase minibrain

Johnson, K.W.; Smith, K.A. Molecular cloning of a novel human cdc2/CDC28-like protein kinase (1991), J. Biol. Chem., 266, 3402-3407.
Organisms: Homo sapiens
Protein: CLK1 (P49759)
Names used: cdc2/CDC28-like protein kinase; protein kinase CLK1

Winfield, S.L.; Tayebi, N.; Martin, B.M.; Ginns, E.I.; Sidransky, E. Identification of three additional genes contiguous to the glucocerebrosidase locus on chromosome 1q21: implications for Gaucher disease (1997), Genome Res., 7, 1020-1026.
Organisms: Homo sapiens
Protein: CLK2 (P49760)
Names used: protein kinase CLK2

Guimera, J.; Casas, C.; Estivill, X.; Pritchard, M. Human minibrain homologue (MNBH/DYRK1): characterization, alternative splicing, differential tissue expression, and overexpression in Down syndrome (1999), Genomics, 57, 407-418.
Organisms: Homo sapiens
Protein: DYRK1A (Q13627)
Source tissue: brain (overexpression in Down syndrome)
Names used: dual-specificity tyrosine-phosphorylation regulated kinase 1A

Dahmane, N.; Ghezala, G.A.; Gosset, P.; Chamoun, Z.; et al. Transcriptional map of the 2.5-Mb CBR-ERG region of chromosome 21 involved in Down syndrome (1998), Genomics, 48, 12-23.
Organisms: Homo sapiens
Protein: DYRK1A (Q13627)
Natural substrates and products: ATP + SR protein -> ADP + ?
Names used: dual-specificity tyrosine-phosphorylation regulated kinase 1A

Song, W.J.; Sternberg, L.R.; Kasten-Sportes, C.; et al. Isolation of human and murine homologues of the Drosophila minibrain gene: human homologue maps to 21q22.2 in the Down syndrome "critical region" (1996), Genomics, 38, 331-339.
Organisms: Homo sapiens, Mus musculus
Protein: DYRK1A (Q13627) [Homo sapiens]; Dyrk1a (Q61214) [Mus musculus]
Natural substrates and products: ATP + SR protein -> ADP + ? [Mus musculus]; ATP + SR protein -> ADP + ? (DYRK may be involved in the abnormal neurogenesis found in Down syndrome) [Homo sapiens]
Localisation: nucleus (enzyme contains a nuclear targeting signal sequence) [Homo sapiens, Mus musculus]
Names used: dual-specificity tyrosine-phosphorylation regulated kinase 1A [Homo sapiens, Mus musculus]; DYRK [Homo sapiens]

Shindoh, N.; Kudoh, J.; Maeda, H.; Yamaki, A.; Minoshima, S.; Shimizu, Y.; Shimizu, N. Cloning of a human homolog of the Drosophila minibrain/rat Dyrk gene from "the Down syndrome critical region" of chromosome 21 (1996), Biochem. Biophys. Res. Commun., 225, 92-99.
Organisms: Homo sapiens
Protein: DYRK1A (Q13627)
Natural substrates and products: ATP + SR protein -> ADP + ? (MNB protein may play a significant role in a signaling pathway regulating nuclear functions of neuronal cell proliferation, contributing to certain features of Down syndrome)
Source tissue: brain (fetal and adult)
Names used: dual-specificity tyrosine-phosphorylation regulated kinase 1A; MNB protein

Guimera, J.; Casas, C.; Pucharcos, C.; et al. A human homologue of Drosophila minibrain (MNB) is expressed in the neuronal regions affected in Down syndrome and maps to the critical region (1996), Hum. Mol. Genet., 5, 1305-1310.
Organisms: Homo sapiens
Protein: DYRK1A (Q13627)
Natural substrates and products: ATP + SR protein -> ADP + ? (MNB protein may play a significant role in a signaling pathway regulating nuclear functions of neuronal cell proliferation, contributing to certain features of Down syndrome)
Source tissue: brain (expressed in the neuronal regions affected in Down syndrome)

Song, W.J.; Chung, S.H.; Kurnit, D.M. The murine Dyrk protein maps to chromosome 16, localizes to the nucleus, and can form multimers (1997), Biochem. Biophys. Res. Commun., 231, 640-644.
Organisms: Mus musculus
Protein: Dyrk1a (Q61214)
Natural substrates and products: ATP + SR protein -> ADP + ? (enzyme is a good candidate to mediate some of the pleiotropic effects of Down syndrome)
Source tissue: brain (expression pattern in frontal brain nuclei during murine embryogenesis)
Names used: dual-specificity tyrosine-phosphorylation regulated kinase 1A

Becker, W.; Kentrup, H.; Heukelbach, J.; Joost, H.G. cDNA cloning and characterization of rat Clk3, a LAMMER kinase predominately expressed in testis (1996), Biochim. Biophys. Acta, 1312, 63-67.
Organisms: Rattus norvegicus
Protein: Clk3 (Q63117)
Natural substrates and products: ATP + SR protein -> ADP + ? (enzyme regulates a predominately testicular function)
Substrates and products: ATP + protein -> ADP + phosphoprotein (recombinant glutathione S-transferase-Dyrk fusion protein catalyzed autophosphorylation on tyrosine and serine/threonine residues); a glutathione S-transferase fusion protein of Clk3 catalyzes autophosphorylation of the kinase but not phosphorylation of the exogenous substrates histone or casein
Source tissue: testis (predominately expressed in testis)
Names used: protein kinase CLK3

Kentrup, H.; Becker, W.; Heukelbach, J.; Wilmes, A.; Schurmann, A.; Huppertz, C.; Kainulainen, H.; Joost, H.G. Dyrk, a dual specificity protein kinase with unique structural features whose activity is dependent on tyrosine residues between subdomains VII and VIII (1996), J. Biol. Chem., 271, 3488-3495.
Organisms: Rattus norvegicus
Protein: Dyrk1a (Q63470)
Natural substrates and products: ATP + SR protein -> ADP + ? (might be a component of a signaling pathway regulating nuclear functions)
Substrates and products: ATP + histone -> ADP + phosphorylated histone (recombinant glutathione S-transferase-Dyrk/fusion protein catalyzes histone phosphorylation on tyrosine and Ser/Thr residues); ATP + protein -> ADP + phosphoprotein (autophosphorylation); activity is dependent on tyrosine residues between subdomains VII and VIII
Source tissue: brain
Post-translational modification: phosphoprotein (autophosphorylation); phosphoprotein (dual specificity protein kinase that is regulated by tyrosine phosphorylation in the activation loop)
Variants: exchange of two Tyr residues in the activation loop between subdomains VII and VIII for Phe almost completely suppresses the activity and Tyr autophosphorylation of Dyrk. Tyr autophosphorylation is also reduced by exchange of Tyr219 in a tyrosine phosphorylation consensus motif
Names used: dual-specificity tyrosine-phosphorylation regulated kinase 1A; DYRK

Leder, S.; Weber, Y.; Altafaj, X.; Estivill, X.; Joost, H.G.; Becker, W. Cloning and characterization of DYRK1B, a novel member of the DYRK family of protein kinases (1999), Biochem. Biophys. Res. Commun., 254, 474-479.
Organisms: Homo sapiens
Protein: DYRK1B (Q9Y463)
Natural substrates and products: ATP + SR protein -> ADP + ? (enzyme is involved in the regulation of nuclear functions)
Source tissue: muscle (predominately expressed in muscle and testis); testis (predominately expressed in muscle and testis)
Cloning: green fluorescent protein fusion protein of DYRK1B is found mainly in the nucleus of transfected COS-7 cells
Names used: dual-specificity tyrosine-phosphorylation regulated kinase 1B; DYRK1B

Mills, G.B.; Schmandt, R.; McGill, M.; Amendola, A.; Hill, M.; Jacobs, K.; May, C.; Rodricks, A.M.; Campbell, S.; Hogg, D. Expression of TTK, a novel human protein kinase, is associated with cell proliferation (1992), J. Biol. Chem., 267, 16000-16006.
Organisms: Homo sapiens
Protein: TTK (P33981)
Natural substrates and products: the enzyme is associated with cell proliferation
Substrates and products: ATP + protein -> ADP + phosphoprotein (can phosphorylate serine, threonine, and tyrosine hydroxyamino acids)
Source tissue: cell culture (most malignant tumors assessed express TTK mRNA, as well, all rapidly proliferating cell lines tested express TTK mRNA); testis; thymus
Names used: dual specificity protein kinase TTK; TTK

Hanks, S.K.; Quinn, A.M. Protein kinase catalytic domain sequence database: identification of conserved features of primary structure and classification of family members (1991), Methods Enzymol., 200, 38-62.
Organisms: Homo sapiens
Protein: TTK (P33981)
Names used: dual specificity protein kinase TTK

Douville, E.M.; Afar, D.E.; Howell, B.W.; Letwin, K.; Tannock, L.; Ben-David, Y.; Pawson, T.; Bell, J.C. Multiple cDNAs encoding the esk kinase predict transmembrane and intracellular enzyme isoforms (1992), Mol. Cell. Biol., 12, 2681-2689.
Organisms: Mus musculus
Protein: Ttk (P35761)
Natural substrates and products: Esk kinase may play some role in the control of cell proliferation or differentiation
Substrates and products: ATP + myelin basic protein -> ADP + phosphorylated myelin basic protein (phosphorylation on serine, threonine, and tyrosine residues); ATP + protein -> ADP + phosphoprotein (autophosphorylation on serine, threonine, and tyrosine residues)
Localisation: membrane
Source tissue: cell culture (embryonal carcinoma cell line)
Post-translational modification: phosphoprotein (autophosphorylation on serine, threonine, and tyrosine residues)
Names used: dual specificity protein kinase TTK; Esk kinase

Saren, A.M.; Laamanen, P.; Lejarcegui, J.B.; Paulin, L. The sequence of a 36.7 kb segment on the left arm of chromosome IV from Saccharomyces cerevisiae reveals 20 non-overlapping open reading frames (ORFs) including SIT4, FAD1, NAM1, RNA11, SIR2, NAT1, PRP9, ACT2 and MPS1 and 11 new ORFs (1997), Yeast, 13, 65-71.
Organisms: Saccharomyces cerevisiae
Protein: MPS1 (P54199)
Names used: serine/threonine protein kinase MPS1

Lauze, E.; Stoelcker, B.; Luca, F.C.; Weiss, E.; Schutz, A.R.; Winey, M. Yeast spindle pole body duplication gene MPS1 encodes an essential dual specificity protein kinase (1995), EMBO J., 14, 1655-1663.
Organisms: Saccharomyces cerevisiae
Protein: MPS1 (P54199)
Substrates and products: ATP + protein -> ADP + phosphoprotein (kinase can phosphorylate serine, threonine and tyrosine residues)
Names used: serine/threonine protein kinase MPS1

Poch, O.; Schwob, E.; de Fraipont, F.; Camasses, A.; Bordonne, R.; Martin, R.P. RPK1, an essential yeast protein kinase involved in the regulation of the onset of mitosis, shows homology to mammalian dual-specificity kinases (1994), Mol. Gen. Genet., 243, 641-653.
Organisms: Saccharomyces cerevisiae
Protein: MPS1 (P54199)
Natural substrates and products: may function in a checkpoint control which couples DNA replication to mitosis. The level of the RPK1 transcript is extremely low and constant throughout the mitotic cycle. However it is regulated during cellular differentiation, being decreased in alpha-factor-treated cells and increased late in meiosis in alpha diploids. Rpk1 is involved in a pathway that coordinates cell proliferation and differentiation
Names used: RPK1; serine/threonine protein kinase MPS1

Bender, J.; Fink, G.R. AFC1, a LAMMER kinase from Arabidopsis thaliana, activates STE12-dependent processes in yeast (1994), Proc. Natl. Acad. Sci. USA, 91, 12105-12109.
Organisms: Arabidopsis thaliana
Protein: AFC1 (P51566), AFC2 (P51567), AFC3 (P51568)
Substrates and products: the enzyme activates STE12-dependent processes in Saccharomyces cerevisiae
Names used: protein kinase AFC1; protein kinase AFC2; protein kinase AFC3

Zhu, H.; Klemic, J.F.; Chang, S.; Bertone, P.; Casamayor, A.; Klemic, K.G.; Smith, D.; Gerstein, M.; Reed, M.A.; Snyder, M. Analysis of yeast protein kinases using protein chips (2000), Nat. Genet., 26, 283-289.
Organisms: Saccharomyces cerevisiae
Natural substrates and products: ATP + a protein -> ADP + a phosphoprotein
Substrates and products: ATP + poly-(Tyr-Glu) -> ADP + phospho-poly-(Tyr-Glu) (tyrosine kinase substrate)
Cofactors: ATP
Metals and ions: Mg2+
Specific activity: large scale activity assay with recombinant enzyme in a protein chip consisting of a microwell array with protein covalently attached to the wells via a 3-glycidoxypropyltrimethoxysilane crosslinker, overview
Post-translational modification: phosphoprotein (the enzyme performs autophosphorylation)
Cloning: phylogenetic tree of kinases derived from the kinase core sequence, overview, overexpression as GST-fusion protein under control of the galactose-inducible GAL1 promotor in Escherichia coli, determination of 5'-end sequences
Application: analysis (development of a protein chip consisting of a silicone elastomer microwell array with recombinant enzyme covalently attached to the wells via a 3-glycidoxypropyltrimethoxysilane crosslinker for large scale activity assay, overview)
Names used: protein tyrosine kinase 2; PTK2

Leder, S.; Czajkowska, H.; Maenz, B.; De Graaf, K.; Barthel, A.; Joost, H.G.; Becker, W. Alternative splicing variants of dual specificity tyrosine phosphorylated and regulated kinase 1B exhibit distinct patterns of expression and functional properties (2003), Biochem. J., 372, 881-888.
Organisms: Homo sapiens, Mus musculus
Protein: at least two splicing variants [Homo sapiens]; Dyrk1b (Q9Z188) (at least two splicing variants) [Mus musculus]
Substrates and products: ATP + peptide DYRKtide -> ADP + phosphorylated peptide DYRKtide (synthetic peptide substrate) [Homo sapiens, Mus musculus]
Cofactors: ATP [Homo sapiens, Mus musculus]
Metals and ions: Mg2+ [Homo sapiens, Mus musculus]; Mn2+ [Homo sapiens, Mus musculus]
Source tissue: brain [Mus musculus]; heart [Mus musculus]; lung [Mus musculus]; the enzyme is expressed in most tissues [Mus musculus]; skeletal muscle [Mus musculus]; spleen [Mus musculus]; stomach [Mus musculus]; testis [Mus musculus]
Subunits: x * 65000, splicing variant 1, SDS-PAGE, x * 70000, splicing variant 2, SDS-PAGE, x * 75000, splicing variant 3 from skeletal muscle, SDS-PAGE [Mus musculus]
Molecular weight: 65000 Da (x * 65000, splicing variant 1, SDS-PAGE, x * 70000, splicing variant 2, SDS-PAGE, x * 75000, splicing variant 3 from skeletal muscle, SDS-PAGE) [Mus musculus]; 70000 Da (x * 65000, splicing variant 1, SDS-PAGE, x * 70000, splicing variant 2, SDS-PAGE, x * 75000, splicing variant 3 from skeletal muscle, SDS-PAGE) [Mus musculus]; 75000 Da (x * 65000, splicing variant 1, SDS-PAGE, x * 70000, splicing variant 2, SDS-PAGE, x * 75000, splicing variant 3 from skeletal muscle, SDS-PAGE) [Mus musculus]
pH optimum: 7.4 (assay at) [Homo sapiens, Mus musculus]
Temperature optimum: 30 °C (assay at) [Homo sapiens, Mus musculus]
Cloning: DNA and amino acid sequence determination and analysis, the enzyme occurs in several splicing variants, analysis overview, expression in murine hypothalamic GT1-7 cell line, expression of splicing variants in COS_7 cells and in Escherichia coli [Mus musculus]; DNA and amino acid sequence determination and analysis, the enzyme occurs in several splicing variants, expression in human fibroblast 3T3-L1 cell line [Homo sapiens]
Names used: dual specificity tyrosine phosphorylated and regulated kinase 1B [Homo sapiens, Mus musculus]; DYRK1B [Homo sapiens, Mus musculus]

Rudrabhatla, P.; Rajasekharan, R. Functional characterization of peanut serine/threonine/tyrosine protein kinase: molecular docking and inhibition kinetics with tyrosine kinase inhibitors (2004), Biochemistry, 43, 12123-12132.
Organisms: Arachis hypogaea
Natural substrates and products: the enzyme is developmentally regulated
Substrates and products: ATP + histone H1 -> ADP + phosphorylated histone H1
Cofactors: ATP
Metals and ions: Mg2+
Inhibitors (-): genistein (competitive inhibition versus ATP, uncompetitive inhibition versus histone H1); molecular docking with tyrosine kinase inhibitors, recombinant His-tagged wild-type and mutant enzymes; staurosporine (competitive versus ATP, mixed inhibition versus histone H1); tyrphostin (competitive versus ATP, mixed inhibition versus histone H1)
Ki: inhibition kinetics of tyrosine kinase inhibitors, recombinant His-tagged wild-type and mutant enzymes; 0.000014 mM for tyrphostin (versus ATP, pH 7.5, 30°C, recombinant mutant Y213F); 0.000017 mM for genistein (versus ATP, pH 7.5, 30°C, recombinant mutant Y213F); 0.000018 mM for tyrphostin (versus ATP, pH 7.5, 30°C, recombinant wild-type enzyme); 0.00002 mM for genistein (versus ATP, pH 7.5, 30°C, recombinant wild-type enzyme); 0.000055 mM for tyrphostin (versus ATP, pH 7.5, 30°C, recombinant mutant Y317F); 0.000056 mM for staurosporine (pH 7.5, 30°C, recombinant mutant Y213F); 0.000059 mM for genistein (versus ATP, pH 7.5, 30°C, recombinant mutant Y317F); 0.000069 mM for staurosporine (versus ATP, pH 7.5, 30°C, recombinant wild-type enzyme); 0.000112 mM for staurosporine (pH 7.5, 30°C, recombinant mutant Y317F); 0.000186 mM for tyrphostin (versus ATP, pH 7.5, 30°C, recombinant mutant Y297F); 0.000187 mM for tyrphostin (versus ATP, pH 7.5, 30°C, recombinant mutant Y148F); 0.000191 mM for genistein (versus ATP, pH 7.5, 30°C, recombinant mutant Y148F); 0.000194 mM for genistein (versus ATP, pH 7.5, 30°C, recombinant mutant Y297F); 0.000202 mM for tyrphostin (versus histone H1, pH 7.5, 30°C, recombinant wild-type enzyme); 0.000426 mM for genistein (versus histone H1, pH 7.5, 30°C, recombinant wild-type enzyme); 0.000455 mM for staurosporine (versus histone H1, pH 7.5, 30°C, recombinant wild-type enzyme); 0.000464 mM for staurosporine (pH 7.5, 30°C, recombinant mutant Y297F); 0.000549 mM for staurosporine (versus histone H1, pH 7.5, 30°C, recombinant mutant Y213F); 0.000571 mM for staurosporine (pH 7.5, 30°C, recombinant mutant Y148F); 0.000599 mM for staurosporine (versus histone H1, pH 7.5, 30°C, recombinant mutant Y317F); 0.000621 mM for staurosporine (versus histone H1, pH 7.5, 30°C, recombinant mutant Y148F); 0.000694 mM for staurosporine (versus histone H1, pH 7.5, 30°C, recombinant mutant Y297F)
KM: kinetics
Post-translational modification: phosphoprotein (the enzyme performs autophosphorylation, mechanism and phosphorylation sites, overview)
Variants: K160R (site-directed mutagenesis, inactive mutant enzyme); Y148F (site-directed mutagenesis, the mutant enzyme shows altered inhibition kinetics with tyrosine kinase inhibitors compared to the wild-type enzyme); Y213F (site-directed mutagenesis, the mutant enzyme shows altered inhibition kinetics with tyrosine kinase inhibitors compared to the wild-type enzyme); Y297F (site-directed mutagenesis, the mutant enzyme shows altered inhibition kinetics with tyrosine kinase inhibitors compared to the wild-type enzyme); Y317F (site-directed mutagenesis, the mutant enzyme shows altered inhibition kinetics with tyrosine kinase inhibitors compared to the wild-type enzyme)
Subunits: structure modeling of wild-type and mutant enzymes based on the X-ray structure of homologous sequences, computational docking and molecular dynamics simulations, overview
Molecular weight: 55000 Da (recombinant His-tagged wild-type enzyme, gel filtration)
pH optimum: 7.5 (assay at)
Temperature optimum: 30 °C (assay at)
Cloning: expression of His-tagged wild-type and mutant enzymes in Escherichia coli strain BL21(DE3)
Purification: recombinant His-tagged wild-type and mutant enzymes from Escherichia coli strain BL21(DE3) by nickel affinity chromatography
Names used: serine/threonine/tyrosine protein kinase; STY protein kinase